Curated chemical-gene interactions, Comparative Toxicogenomics Database
Organism: Mus musculus

The compound results in decreased expression of protein:
- Dnmt1, Dnmt3b, Hdac1, Hdac2, Hdac3, Hdac4, Hdac7 (PMID 31181187)

The compound results in increased expression of mRNA:
- Hmox1, Nqo1 (PMID 31181187)

The compound results in increased expression of protein:
- Hmox1, Nqo1 (PMID 31181187)

The compound results in decreased methylation of promoter:
- Nfe2l2 (PMID 31181187)

Interactions in context:
- NFE2L2 protein affects the susceptibility to the compound (PMID 31181187)
- the compound inhibits the reaction [Lipopolysaccharides results in increased expression of NOS2 mRNA] (PMID 18274639)
- the compound inhibits the reaction [Lipopolysaccharides results in increased expression of NOS2 protein] (PMID 18274639)
- the compound inhibits the reaction [Lipopolysaccharides results in increased expression of PTGS2 mRNA] (PMID 21341175)
- the compound inhibits the reaction [Lipopolysaccharides affects the localization of and results in increased activity of RELA protein] (PMID 18274639)
- the compound inhibits the reaction [Lipopolysaccharides results in increased expression of TNF] (PMID 18720166)

Effects on cell and tissue processes:
- the compound results in decreased cellular metabolic process, in Skin, Epidermal Cells, Cell Line, Transformed (PMID 31181187)
- the compound inhibits the reaction [lipopolysaccharide, Escherichia coli O111 B4 results in increased leukocyte migration], in Peritoneal Cavity (PMID 30753810)
- the compound affects mitotic cell cycle, in Skin, Epidermal Cells, Cell Line, Transformed (PMID 31181187)
- the compound inhibits the reaction [lipopolysaccharide, Escherichia coli O111 B4 results in increased positive regulation of membrane permeability], in Peritoneum (PMID 30753810)
- the compound inhibits the reaction [Lipopolysaccharides results in increased prostaglandin biosynthetic process], in Macrophages, Cell Line (PMID 21341175)

Compound: pelargonidin (MeSH C066957)
